Pathway: tRNA-queuosine biosynthesis
Organism: Salmonella paratyphi A (strain ATCC 9150 / SARB42)

Class: tRNA modification

Member: S-adenosylmethionine:tRNA ribosyltransferase-isomerase, gene queA (SPA2319), UniProt Q5PFT5, EC 2.4.99.17
  7-aminomethyl-7-carbaguanosine(34) in tRNA + S-adenosyl-L-methionine = epoxyqueuosine(34) in tRNA + adenine + L-methionine + 2 H(+) [RHEA:32155]
  Location: Cytoplasm
  Function: Transfers and isomerizes the ribose moiety from AdoMet to the 7-aminomethyl group of 7-deazaguanine (preQ1-tRNA) to give epoxyqueuosine (oQ-tRNA).
  Evidence for the pathway: by sequence model
Member: NADPH-dependent 7-cyano-7-deazaguanine reductase, gene queF (SPA2832), UniProt Q5PEK0, EC 1.7.1.13
  7-aminomethyl-7-carbaguanine + 2 NADP(+) = 7-cyano-7-carbaguanine + 2 NADPH + 3 H(+) [RHEA:13409]
  Location: Cytoplasm
  Evidence for the pathway: by sequence model
Member: Queuine tRNA-ribosyltransferase, gene tgt (SPA2318), UniProt Q5PFT6, EC 2.4.2.29
  7-aminomethyl-7-carbaguanine + guanosine(34) in tRNA = 7-aminomethyl-7-carbaguanosine(34) in tRNA + guanine [RHEA:24104]
  Cofactors: Zn(2+)
  Function: Catalyzes the base-exchange of a guanine (G) residue with the queuine precursor 7-aminomethyl-7-deazaguanine (PreQ1) at position 34 (anticodon wobble position) in tRNAs with GU(N) anticodons (tRNA-Asp, -Asn, -His and -Tyr). Catalysis occurs through a double-displacement mechanism. The nucleophile active site attacks the C1' of nucleotide 34 to detach the guanine base from the RNA, forming a covalent enzyme-RNA intermediate. The proton acceptor active site deprotonates the incoming PreQ1, allowing a nucleophilic attack on the C1' of the ribose to form the product. After dissociation, two additional enzymatic reactions on the tRNA convert PreQ1 to queuine (Q), resulting in the hypermodified nucleoside queuosine (7-(((4,5-cis-dihydroxy-2-cyclopenten-1-yl)amino)methyl)-7-deazaguanosine).
  Evidence for the pathway: by sequence model
